Exosome-mediated DOX resistance in BC
Exosome-Mediated Cellular Communication in the Tumor Microenvironment Imparts Drug Resistance in Breast Cancer. RamaRao Malla, et al. Cancers (Basel). 2025 Apr;17(7). PMC11987792, F3

Exosome-mediated DOX resistance in BC. DOX induces toxicity in cancer cells by inhibiting cell proliferation, inducing DNA double-strand breaks (DBS), and inhibiting topoisomerase II-induced cell death by inducing ROS generation. Cancer cells develop resistance against DOX by increasing drug efflux through overexpressing ABC transporters and overexpressing miR181b-5p, miR582-3p, miR-221-3p, miR-222, miR 155, and miR 34a-5p, which promote apoptosis inhibition, cell proliferation, tumor promotion, M2 macrophage polarization, and stem cell induction. These miRs are lodged into exosomes and transported to DOX sensitive cells to induce resistance by multiple signaling mechanisms, as depicted in the figure. DOX inhibits cell proliferation by activating the cAMP responsive element binding protein-like 1 (CREBL1)/proliferation potential protein (P2P) pathway via enhancing synthesis of ceramide. Ring finger-11 (RFN-11) promotes ubiquitination and degradation of proapoptotic proteins; phosphatase and tensin homolog deleted on chromosome 10 (PTEN-10)/forkhead box O (FOXO) activates M2 macrophage polarization

Possible Homo sapiens genes, matched automatically to the figure's text: MIR155, RNF11, PIK3R1, NOTCH1, PTEN
